Paroxysmal nocturnal hemoglobinuria
KEGG disease H01053
Category: Hematologic disease

Paroxysmal nocturnal hemoglobinuria (PNH) is an uncommon intravascular hemolytic anemia that results from the clonal expansion of hematopoietic stem cells harboring somatic mutations in an X-linked gene, termed PIG-A. PIG-A is required for the biosynthesis of a lipid moiety, glycosylphosphatidylinositol (GPI), that attaches dozens of different proteins to the cell surface. PIG-A mutations block GPI anchor biosynthesis, resulting in a deficiency or absence of all GPI-anchored proteins on the cell surface. This deficiency on erythrocytes leads to intravascular hemolysis since certain GPI anchored proteins normally function as complement regulators.

Genes:
* (PNH1) PIGA (phosphatidylinositol glycan anchor biosynthesis class A)
* (PNH2) PIGT (phosphatidylinositol glycan anchor biosynthesis class T)

Pathways:
* Glycosylphosphatidylinositol (GPI)-anchor biosynthesis (hsa00563)

Drugs:
* Eculizumab
* Ravulizumab
* Pegcetacoplan
* Crovalimab
* Iptacopan hydrochloride
* Danicopan

Classification:
* Human diseases in ICD-11 classification > 03 Diseases of the blood or blood-forming organs > Anaemias or other erythrocyte disorders > Haemolytic anaemias > Acquired haemolytic anaemia > 3A21  Acquired haemolytic anaemia, non-immune

Cross-references:
* ICD-11: 3A21.0
* OMIM: 300818 615399

References:
* Savage WJ and Brodsky RA. New insights into paroxysmal nocturnal hemoglobinuria. Hematology 12:371-6 (2007) doi:10.1080/10245330701562634
* Brodsky RA. Advances in the diagnosis and therapy of paroxysmal nocturnal hemoglobinuria. Blood Rev 22:65-74 (2008) doi:10.1016/j.blre.2007.10.002
* Takeda J et al. Deficiency of the GPI anchor caused by a somatic mutation of the PIG-A gene in paroxysmal nocturnal hemoglobinuria. Cell 73:703-11 (1993) PMID:8500164 [PIGA]
* Krawitz PM et al. A case of paroxysmal nocturnal hemoglobinuria caused by a germline mutation and a somatic mutation in PIGT. Blood 122:1312-5 (2013) PMID:23733340 [PIGT]
